Curated chemical-gene interactions, Comparative Toxicogenomics Database
Organism: Rattus norvegicus

Effects on cell and tissue processes:
- [Carbon Monoxide results in decreased sterol metabolic process] which results in decreased oxidation of the compound analog, in Microsomes, Liver (PMID 12617470)
- [Ketoconazole results in decreased sterol metabolic process] which results in decreased metabolism of the compound analog, in Microsomes, Liver (PMID 12617470)

Compound: lanostenol (MeSH C015316)
